MNXR159203: Lipid IVa core periplasm transport via vector periplasm to extracellular

Reaction: 2 3 2'3' Tetrakis beta hydroxymyristoyl D glucosaminyl 1 6 beta D glucosamine 1 4' bisphosphate + Periplasmic lipid A binding protein = 2 3 2'3' Tetrakis beta hydroxymyristoyl D glucosaminyl 1 6 beta D glucosamine 1 4' bisphosphate
Not balanced or not checked.
Compounds:
- 2 3 2'3' Tetrakis beta hydroxymyristoyl D glucosaminyl 1 6 beta D glucosamine 1 4' bisphosphate (MNXM1093291; biggM:lipidA_core)
- Periplasmic lipid A binding protein (MNXM148424; biggM:LptA)
- 2 3 2'3' Tetrakis beta hydroxymyristoyl D glucosaminyl 1 6 beta D glucosamine 1 4' bisphosphate (MNXM1093292; biggM:lipidA_core_LptA)

The same reaction in each source database:
- BiGG LIPIDACOt1ex (Lipid IVa core periplasm transport via vector periplasm to extracellular): 2 3 2'3' Tetrakis beta hydroxymyristoyl  D glucosaminyl 1 6 beta D glucosamine 1 4' bisphosphate C68H126N2O23P2 = Periplasmic lipid A binding protein + 2 3 2'3' Tetrakis beta hydroxymyristoyl  D glucosaminyl 1 6 beta D glucosamine 1 4' bisphosphate C68H126N2O23P2
